huperzine A
Mus musculus, Comparative Toxicogenomics Database, MeSH C050426

Huperzine A results in decreased activity of protein:
- Ache (PMID 15652380)

Interactions in context:
- ABCB1A gene mutant form affects the transport of and results in increased abundance of huperzine A (PMID 28587984)
- huperzine A binds to and results in decreased activity of ACHE protein (PMID 27238725)
